Nitrotoluene degradation

ModelSEED model template for Gram-negative bacteria, version 7. Each reaction is followed by the functional roles that bring it into a model.

2 NADPH + 2 H+ + Trinitrotoluene <=> H2O + 2 NADP + 4-Hydroxylamino-2,6-dinitrotoluene (rxn07804; gapfilling)
2 NADPH + 2 H+ + 4-Hydroxylamino-2,6-dinitrotoluene <=> H2O + 2 NADP + 2,4-Dihydroxylamino-6-nitrotoluene (rxn07805; conditional)
NADPH + H+ + 2,4-Dihydroxylamino-6-nitrotoluene <=> H2O + NADP + 4-Amino-2-hydroxylamino-6-nitrotoluene (rxn07806; conditional)
2 NADH + 2 H+ + Trinitrotoluene <=> H2O + 2 NAD + 4-Hydroxylamino-2,6-dinitrotoluene (rxn07807; gapfilling)
NADH + H+ + 4-Hydroxylamino-2,6-dinitrotoluene <=> H2O + NAD + 4-Amino-2,6-dinitrotoluene (rxn07808; conditional)
3 NADH + 3 H+ + 4-Amino-2,6-dinitrotoluene <=> 2 H2O + 3 NAD + 2,4-Diamino-6-nitrotoluene (rxn07836; conditional)
Acetyl-CoA + 2,4-Diamino-6-nitrotoluene => CoA + 4-Acetamido-2-amino-6-nitrotoluene (rxn07826; conditional)
2 NADH + 2 H+ + Trinitrotoluene <=> H2O + 2 NAD + 2-Hydroxylamino-4,6-dinitrotoluene (rxn07832; gapfilling)
NADH + H+ + 2-Hydroxylamino-4,6-dinitrotoluene <=> H2O + NAD + 2-Amino-4,6-dinitrotoluene (rxn07833; conditional)
3 NADH + 3 H+ + 2-Amino-4,6-dinitrotoluene <=> 2 H2O + 3 NAD + 2,6-Diamino-4-nitrotoluene (rxn07834; conditional)
NADPH + H+ + 4-Hydroxylamino-2,6-dinitrotoluene <=> H2O + NADP + 4-Amino-2,6-dinitrotoluene (rxn07809; conditional)
2 NADH + 2 H+ + 4-Amino-2,6-dinitrotoluene <=> H2O + 2 NAD + 4-Amino-2-hydroxylamino-6-nitrotoluene (rxn07837; conditional)
3 NADH + 3 H+ + 2-Amino-4,6-dinitrotoluene <=> 2 H2O + 3 NAD + 2,4-Diamino-6-nitrotoluene (rxn07835; conditional)
2,4-Dihydroxylamino-6-nitrotoluene <=> 4-Amino-6-hydroxylamino-3-methyl-2-nitrophenol (rxn07838; gapfilling)
O2 + 4 4-Hydroxylamino-2,6-dinitrotoluene => 4 H2O + 2 2,2',6,6'-Tetranitro-4,4'-azoxytoluene (rxn11690; gapfilling)
O2 + 2 4-Hydroxylamino-2,6-dinitrotoluene + 2 2-Hydroxylamino-4,6-dinitrotoluene => 4 H2O + 2 2,4',6,6'-Tetranitro-2',4-azoxytoluene (rxn11691; gapfilling)
O2 + 4 2-Hydroxylamino-4,6-dinitrotoluene => 4 H2O + 2 4,4',6,6'-Tetranitro-2,2'-azoxytoluene (rxn11692; gapfilling)